Signed pathway graph from Reactome. Organism: Homo sapiens.

NGF ligand:p75NTR:NADE is a complex of NGFRAP1, NGF ligand:p75NTR
NGF ligand:p75NTR:NADE:14-3-3epsilon is a complex of NGF ligand:p75NTR:NADE, 14-3-3E homodimer

Genes (2): BEX3, NGF

Pathway: NADE modulates death signalling